41 reactions in ModelSEED biochemistry, ordered through shared intermediates.

1. NAD + CoA + Acetaldehyde <=> NADH + Acetyl-CoA + H+
  acetaldehyde:NAD+ oxidoreductase (CoA-acetylating), rxn00171; EC 1.2.1.10; dG'0 -4.9 +/- 0.6 kcal/mol (openTECR)
2. Acetyl-CoA + Succinyl-CoA <=> CoA + 3-Oxoadipyl-CoA
  Succinyl-CoA:acetyl-CoA C-acyltransferase, rxn00598; EC 2.3.1.-, 2.3.1.16, 2.3.1.174; dG'0 7.6 +/- 0.7 kcal/mol (eQuilibrator)
3. Succinyl-CoA + 3-Oxoadipate <=> Succinate + 3-Oxoadipyl-CoA
  Succinyl-CoA:3-oxoadipate CoA-transferase, rxn02143; EC 2.8.3.6; dG'0 2.8 +/- 1.5 kcal/mol (dGPredictor)
4. Pyruvate + Acetaldehyde <=> 4-Hydroxy-2-oxovalerate
  4-hydroxy-2-oxopentanoate pyruvate-lyase (acetaldehyde-forming), rxn00540; EC 4.1.3.39; dG'0 -2.4 +/- 0.5 kcal/mol (eQuilibrator)
5. 4-Hydroxy-2-oxovalerate <=> H2O + (2Z)-2-hydroxypenta-2,4-dienoate
  unnamed reaction, rxn46208; dG'0 5.1 +/- 0.5 kcal/mol (eQuilibrator)
6. NADH + O2 + H+ + Toluol => H2O + NAD + Phenylcarbinol
  TOLUENE-SIDE-CHAIN-MONOOXYGENASE-RXN.c, rxn01852; EC 1.14.13.-, 1.14.15.-
7. NAD + Phenylcarbinol <=> NADH + H+ + Benzaldehyde
  Aromatic alcohol:NAD+ oxidoreductase, rxn01293; EC 1.1.1.90; dG'0 2.4 +/- 1.1 kcal/mol (openTECR)
8. H2O + NAD + Benzaldehyde => NADH + 2 H+ + Benzoate
  Benzaldehyde:NAD+ oxidoreductase, rxn01032; EC 1.2.1.28, 1.2.1.29; dG'0 -8.2 +/- 0.4 kcal/mol (eQuilibrator)
9. NADH + O2 + H+ + Benzoate => NAD + cis-1,2-dihydroxybenzoate
  R05621, rxn03897; EC 1.14.12.10
10. NAD + cis-1,2-dihydroxybenzoate => NADH + CO2 + Catechol
  (1R,6S)-1,6-dihydroxycyclohexa-2,4-diene-1-carboxylate:NAD+ oxidoreductase (decarboxylating), rxn00584; EC 1.3.1.25
11. O2 + Catechol => H+ + 2-Hydroxymuconic semialdehyde
  Catechol:oxygen 2,3-oxidoreductase (decyclizing), rxn00587; EC 1.13.11.2
12. H2O + NAD + 2-Hydroxymuconic semialdehyde => NADH + 2 H+ + 2-Hydroxymuconate
  2-Hydroxymuconate semialdehyde:NAD+ 6-oxidoreductase, rxn01993; EC 1.2.1.32, 1.2.1.85; dG'0 -8.9 +/- 0.4 kcal/mol (eQuilibrator)
13. (2Z)-5-oxohex-2-enedioate <=> 2-Hydroxymuconate
  4-oxalocrotonate tautomerase, rxn24985; EC 5.3.2.-; dG'0 3.9 +/- 0.2 kcal/mol (eQuilibrator)
14. 4-Carboxymuconolactone <=> H+ + 3-Carboxy-cis,cis-muconate
  2-Carboxy-2,5-dihydro-5-oxofuran-2-acetate lyase (decyclizing), rxn02369; EC 5.5.1.2
15. 4-Carboxymuconolactone => CO2 + 3-oxoadipate-enol-lactone
  4-Carboxymuconolactone carboxy-lyase, rxn02483; EC 4.1.1.44
16. H2O + 3-oxoadipate-enol-lactone <=> 3-Oxoadipate
  4-carboxymethylbut-3-en-4-olide enol-lactonohydrolase, rxn02144; EC 3.1.1.24
17. NADH + O2 + H+ + Toluol => NAD + Toluene-cis-dihydrodiol
  toluene,NADH:oxygen oxidoreductase (1,2-hydroxylating), rxn02539; EC 1.14.12.11
18. NAD + Toluene-cis-dihydrodiol => NADH + H+ + 3-Methylcatechol
  Toluene-cis-1,2-dihydrodiol:NAD+ oxidoreductase, rxn02860; EC 1.3.1.19
19. O2 + 3-Methylcatechol => H+ + 2-Hydroxy-6-oxo-hept-2,4-dienoate
  3-Methylcatechol:oxygen 2,3-oxidoreductase(decyclizing), rxn02861; EC 1.13.11.2
20. H2O + 2-Hydroxy-6-oxo-hept-2,4-dienoate => Acetate + H+ + 2-keto-4-pentenoate
  2-hydroxy-6-oxohepta-2,4-dienoate hydrolase, rxn17395; EC 3.7.1.-; dG'0 -18.5 +/- 0.5 kcal/mol (eQuilibrator)
21. H2O + 2-keto-4-pentenoate <=> 4-Hydroxy-2-oxovalerate
  2-keto-4-pentenoate (vinylpyruvate)hydratase, rxn17400; EC 4.2.1.80; dG'0 -0.6 +/- 0.4 kcal/mol (eQuilibrator)
22. H+ + (2Z)-5-oxohex-2-enedioate => CO2 + 2-keto-4-pentenoate
  4-oxalocrotonate carboxy-lyase, rxn18926; EC 4.1.1.77
23. NADH + O2 + H+ + Toluol => H2O + NAD + o-Cresol
  toluene-2-monooxygenase, rxn27335; EC 1.14.13.-
24. NADH + O2 + H+ + o-Cresol => H2O + NAD + 3-Methylcatechol
  methylphenol monooxygenase, rxn20470; EC 1.14.13.-
25. O2 + 3-Methylcatechol => H+ + 2-hydroxy-5-methyl-6-oxohexa-2,4-dienoate
  Methylcatechol 2,3-dioxygenase, rxn42937
26. H2O + 2-hydroxy-5-methyl-6-oxohexa-2,4-dienoate => Acetate + H+ + (2Z)-2-hydroxypenta-2,4-dienoate
  unnamed reaction, rxn45338; dG'0 -14.7 +/- 0.7 kcal/mol (eQuilibrator)
27. NADH + O2 + H+ + Toluol => H2O + NAD + p-Cresol
  toluene-3-monooxygenase, rxn27336; EC 1.14.13.-
28. NADH + O2 + H+ + p-Cresol => H2O + NAD + 4-Methylcatechol
  m-cresol-methylcatechol, rxn20067; EC 1.14.13.-
29. O2 + 4-Methylcatechol => H+ + 2-hydroxy-5-methyl-6-oxohexa-2,4-dienoate
  RXN-11219.c, rxn21500; EC 1.13.11.2
30. O2 + Toluol + Donor-H2 <=> H2O + p-Cresol + Acceptor
  TOLUENE-4-MONOOXYGENASE-RXN.c, rxn27337; EC 1.14.13.-
31. H2O + p-Cresol + 2 Oxidized-Azurins <=> 2 H+ + 4-Hydroxy-benzylalcohol + 2 Reduced-Azurins
  unnamed reaction, rxn45856
32. 4-Hydroxy-benzylalcohol + 2 Oxidized-Azurins <=> 2 H+ + p-Hydroxybenzaldehyde + 2 Reduced-Azurins
  unnamed reaction, rxn47429
33. H2O + NADP + p-Hydroxybenzaldehyde => NADPH + 2 H+ + 4-Hydroxybenzoate
  4-Hydroxybenzaldehyde:NADP+ oxidoreductase, rxn00958; EC 1.2.1.7; dG'0 -8.4 +/- 0.4 kcal/mol (eQuilibrator)
34. NADPH + O2 + H+ + 4-Hydroxybenzoate => H2O + NADP + Protocatechuate
  4-hydroxybenzoate,NADPH:oxygen oxidoreductase (3-hydroxylating), rxn00962; EC 1.14.13.2, 1.14.13.33
35. O2 + Protocatechuate => 2 H+ + 3-Carboxy-cis,cis-muconate
  Protocatechuate:oxygen 3,4-oxidoreductase (decyclizing), rxn01192; EC 1.13.11.3
36. O2 + 2 H+ + Toluol + 2 Reduced-ferredoxins <=> H2O + Phenylcarbinol + 2 Oxidized-ferredoxins
  unnamed reaction, rxn42662
37. H2O + 2-Hydroxymuconic semialdehyde => Formate + H+ + 2-keto-4-pentenoate
  HOD hydrolase, rxn18913; EC 3.7.1.9; dG'0 -14.0 +/- 0.5 kcal/mol (eQuilibrator)
38. (2Z,4E)-2-hydroxyhexa-2,4-dienedioate <=> (3E)-2-oxohex-3-enedioate
  RXN-13120.c, rxn23401; dG'0 -3.9 +/- 0.2 kcal/mol (eQuilibrator)
39. H+ + (3E)-2-oxohex-3-enedioate => CO2 + (2Z)-2-hydroxypenta-2,4-dienoate
  unnamed reaction, rxn48231
40. H2O + NAD + 2-Hydroxymuconic semialdehyde => NADH + 2 H+ + (2Z,4E)-2-hydroxyhexa-2,4-dienedioate
  unnamed reaction, rxn40789; EC 1.2.1.85; dG'0 -8.9 +/- 0.4 kcal/mol (eQuilibrator)
41. H2O + 2-Hydroxymuconic semialdehyde => Formate + H+ + (2Z)-2-hydroxypenta-2,4-dienoate
  unnamed reaction, rxn41021; EC 3.7.1.9; dG'0 -9.5 +/- 0.5 kcal/mol (eQuilibrator)

These steps belong to the MetaCyc pathway superpathway of aerobic toluene degradation.
Classes: Toluene Degradation; Aromatic Compound Degradation; Degradation/Utilization/Assimilation
Contains: 2-hydroxypenta-2,4-dienoate degradation; 3-oxoadipate degradation; 4-methylphenol degradation to protocatechuate; benzoate degradation I (aerobic); catechol degradation I (meta-cleavage pathway); catechol degradation II (meta-cleavage pathway); catechol degradation to 2-hydroxypentadienoate I; catechol degradation to 2-hydroxypentadienoate II; meta cleavage pathway of aromatic compounds; protocatechuate degradation II (ortho-cleavage pathway); toluene degradation I (aerobic) (via o-cresol); toluene degradation II (aerobic) (via 4-methylcatechol); toluene degradation III (aerobic) (via p-cresol); toluene degradation IV (aerobic) (via catechol); toluene degradation to 2-hydroxypentadienoate (via 4-methylcatechol); toluene degradation to 2-hydroxypentadienoate (via toluene-cis-diol); toluene degradation to 2-hydroxypentadienoate I (via o-cresol); toluene degradation to 4-methylphenol; toluene degradation to benzoate; toluene degradation V (aerobic) (via toluene-cis-diol)